MNXR117640: interphotoreceptor retinoid-binding protein

Reaction: an interphotoreceptor retinoid-binding protein (MNXM11901) + 11-cis-retinal (MNXM1364166) = an 11-cis-retinal-[interphotoreceptor retinoid-binding protein] (MNXM12880)
Not balanced or not checked.
Compounds:
- an interphotoreceptor retinoid-binding protein (MNXM11901; metacycM:IRBPs)
- 11-cis-retinal (MNXM1364166; chebi:16066), C20H28O, charge 0, SMILES CC1=C(/C=C/C(C)=C/C=C\C(C)=C\C=O)C(C)(C)CCC1
- an 11-cis-retinal-[interphotoreceptor retinoid-binding protein] (MNXM12880; metacycM:Retinal-IRBPs), C20H28O*, charge 0, SMILES [*]~O=C/C=C(C)/C=C\C=C(C)\C=C\C1=C(C)CCCC1(C)C

The same reaction in each source database:
- MetaCyc RXN-12578: 11-cis-retinal + an interphotoreceptor retinoid-binding protein => an 11-cis-retinal-[interphotoreceptor retinoid-binding protein]
- ModelSEED rxn23015 (interphotoreceptor retinoid-binding protein; RXN-12578.c): 11-cis-Retinal + IRBPs = Retinal-IRBPs
